A KEGG ortholog group

Functional classification:
- KEGG Orthology (KO) > Brite Hierarchies > Protein families: genetic information processing > Mitochondrial biogenesis
- KEGG Orthology (KO) > Brite Hierarchies > Protein families: signaling and cellular processes > Transporters
- Mitochondrial biogenesis > Mitochondrial protein import machinery > Inner mambrane > TIM22 complex
- Transporters > Other transporters > Primary active transporters

The ortholog described above: mitochondrial import inner membrane translocase subunit TIM18
KEGG ortholog K17791
Symbol: TIM18

Genes in model organisms:
- Saccharomyces cerevisiae (budding yeast): TIM18

Cross-references:
- GO: 0008320
- TC: 3.A.8.1

References:
- Kerscher O et al. Tim18p is a new component of the Tim54p-Tim22p translocon in the mitochondrial inner membrane. Mol Biol Cell 11:103-16 (2000) doi:10.1091/mbc.11.1.103
